Sec61a2 (MGI:MGI:1931071)
Organism: Mus musculus
Type: Gene Ontology causal activity model

Annotated activities:
- Sec61a2 has ribosome binding [direct assay: PMID 16705175]